# L-2-hydroxyglutaric aciduria
KEGG disease H01280
Category: Inherited metabolic disorder

L-2-hydroxyglutaric aciduria (L2HGA) is a rare autosomal recessive neurometabolic disorder characterized by progressive ataxia, mental deficiency with subcortical leukoencephalopathy, and cerebellar atrophy.

Genes:
  L2HGDH (L-2-hydroxyglutarate dehydrogenase)

Pathways:
  Butanoate metabolism (hsa00650)

Classification:
  Human diseases in ICD-11 classification > 05 Endocrine, nutritional or metabolic diseases > Metabolic disorders > Inborn errors of metabolism > 5C50  Inborn errors of amino acid or other organic acid metabolism

Comment:
  D-2-hydroxyglutaric aciduria is described in H01225. [DS:H01225]

Cross-references:
  ICD-11: 5C50.E1
  MeSH: C535306
  OMIM: 236792

References:
  Rzem R et al. A gene encoding a putative FAD-dependent L-2-hydroxyglutarate dehydrogenase is mutated in L-2-hydroxyglutaric aciduria. Proc Natl Acad Sci U S A 101:16849-54 (2004) doi:10.1073/pnas.0404840101
  Topcu M et al. L-2-Hydroxyglutaric aciduria: identification of a mutant gene C14orf160, localized on chromosome 14q22.1. Hum Mol Genet 13:2803-11 (2004) doi:10.1093/hmg/ddh300
  Vilarinho L et al. Novel L2HGDH mutations in 21 patients with L-2-hydroxyglutaric aciduria of Portuguese origin. Hum Mutat 26:395-6 (2005) doi:10.1002/humu.9373
